# L-arginine dehydrogenase
EC 1.4.1.25
Class: Oxidoreductases > Acting on the CH-NH2 group of donors > With NAD+ or NADP+ as acceptor
Systematic name: L-arginine:NAD(P)+ oxidoreductase (deaminating)
Also called: dauB (gene name); anabolic L-arginine dehydrogenase

Reaction:
L-arginine + H2O + NAD(P)+ = 5-guanidino-2-oxopentanoate + NH3 + NAD(P)H + H+

Reactions in KEGG:
5-Guanidino-2-oxopentanoate + NADH + H+ + Ammonia <=> L-Arginine + NAD+ + H2O (R11031)
5-Guanidino-2-oxopentanoate + NADPH + H+ + Ammonia <=> L-Arginine + NADP+ + H2O (R11032)

Substrates:
L-arginine; H2O; NAD+; NADP+

Products:
5-guanidino-2-oxopentanoate; NH3; NADH; NADPH; H+

Pathways:
D-Amino acid metabolism (map00470)
Metabolic pathways (map01100)

Comment:
The enzyme, which has been isolated from the bacterium Pseudomonas aeruginosa PAO1, forms with EC 1.4.99.6, D-arginine dehydrogenase, a two-enzyme complex involved in the racemization of D- and L-arginine.

Orthologs:
L-arginine dehydrogenase (dauB, K19744)

History:
EC 1.4.1.25 created 2017

References:
Li C and Lu CD. Arginine racemization by coupled catabolic and anabolic dehydrogenases. Proc Natl Acad Sci U S A 106:906-11 (2009) PMID:19139398
